One subsystem of Published model iCB925, a genome-scale metabolic model of an organism that the file does not name: 1 reaction and 2 genes.
The model file names no subsystems; reactions are grouped by the subsystem or pathway that their identifiers have in BiGG, VMH, KEGG or MetaCyc, so a group may be only a fragment of its pathway.

1. L-2,3,4,5-tetrahydrodipicolinate N2-acetyltransferase, EC 2.3.1.-, 2.3.1.89
   accoa + h2o + thdp → coa + nal2a6o  (cytoplasm)
   Genes: Cbei_1791 or Cbei_4881

Subsystem: Lysine biosynthesis